Automatic matches of the figure's words to Homo sapiens gene names (unchecked): TLR5, TLR4, TLR1, TLR2, TLR6, TIRAP, MYD88, TLR8, TLR7, TLR9, TLR3, IRAK1, IRAK4, IRF5, TRAF6, TRAF3, IRF7, TBK1, IRF3
Automatic matches of the figure's words to Mus musculus gene names (unchecked): Tlr5, Tlr4, Tlr1, Tlr2, Tlr6, Tirap, Myd88, Tlr8, Tlr7, Tlr9, Tlr3, Irak1, Irak4, Irf5, Traf6, Traf3, Irf7, Tbk1, Irf3, Ifna

Caption: TLR1/2, TLR2/6, TLR4, and TLR5 are expressed on plasma membrane and recognize triacyl lipopeptides, diacyl lipopeptides, LPS and flagellin, respectively. TLR3, TLR7/8 and TLR9 are located in endosome and sense dsRNA, ssRNA and CpG-DNA, respectively. All TLRs expect for TLR3 activate NF-κB and p38/JNK through MyD88. TIRAP and MyD88 are required for TLR2 and TLR4 signaling. TLR3 activate TBK1/IKKε through TRAF, and TLR4 requires both TRAM and TLR4 internalization for activation of TRIF-dependent pathway. Activated TRIF dependent pathways activate IRF-3 leading to IFN-β production. TLR7/8 and TLR9 require the complex of MyD88/IRAK1/IRF7/IKKα for induction of IFN-α.
Paper: Toll-like receptor signaling in liver regeneration, fibrosis and carcinogenesis. Ekihiro Seki, et al. Hepatol Res. ;41(7):597-610. PMC3754784, F1
Pathway figure: Toll-like receptor signaling in liver regeneration, fibrosis and carcinogenesis
